A pathway in Homo sapiens.

Interactions (the order is not curated; it follows the arrows of the diagram):
1. AAMP -- NOD2
2. NOD2 -- ERBB2IP (ERBIN)
3. NOD2 -- NLRP12
4. NOD2 -- RIPK2
5. NOD2 -- NLRP1
6. NOD2 -- NLRP3
7. NOD2 -- NLRC4
8. RIPK2 -- XIAP
9. RIPK2 -- PYCARD
10. XIAP -- NOD2
11. XIAP -- NOD1
12. NOD1 -- COPS6
13. NOD1 -- RIPK2
14. NOD1 -- NLRC4
15. COPS6 -- NOD2
16. NLRC4 -- NAIP
17. NLRC4 -- NLRP3
18. NLRC4 -- PYCARD
19. NLRC4 -- MEFV
20. NLRC4 -- CASP1
21. NLRP3 -- PYCARD
22. PYCARD -- AIM2
23. PYCARD -- CASP1
24. CASP1 leads to IL1B
25. CASP1 leads to IL18
26. CASP1 -- CASP7
27. CASP7 -- Restriction of L. pneumophila infection
28. MEFV -- NLRP2
29. MEFV -- NLRP3
30. MEFV -- NFKBIA
31. NLRP2 -- CHUK
32. NLRP2 -- IKBKG
33. NLRP2 -- IKBKB
34. NLRP2 -- PYCARD
35. NLRP2 -- CARD8
36. CHUK -- IKBKB
37. CHUK -- NFKBIA
38. IKBKB -- IKBKG
39. IKBKB -- NFKBIA
40. IKBKG -- NFKBIA
41. NFKBIA leads to [Nf-kappa B signaling] (dashed line)
42. CARD8 -- IKBKG
43. CARD8 -- NLRP3
44. CARD8 -- PYCARD
45. CARD8 -- CARD8
46. CARD8 -- CASP1
47. NLRP1 -- NLRC4
48. DUOX2 -- NOD2
49. CASP8 leads to COPS6
50. CASP8 -- NOD1
51. RAC1 -- NOD2
52. Cleaves leads to COPS6
53. CASP9 -- NOD1
54. NDUFA13 -- NOD2
55. CENTB1 (ACAP1) inhibits NOD2
56. CENTB1 (ACAP1) inhibits NOD1
57. PRDM1 leads to NLRP12 (downregulates)
58. CARD6 -- NOD1
59. CARD6 -- RIPK2
60. CARD6 -- NLRP1
61. CARD6 -- CARD8
62. CARD9 -- NOD2
63. CARD9 -- RIPK2
64. HSP90AA2 (HSP90AA1) -- NOD1
65. HSP90AA2 (HSP90AA1) -- SUGT1
66. HSP90AA2 (HSP90AA1) -- NLRP3
67. SUGT1 -- NOD2
68. SUGT1 -- NOD1
69. SUGT1 -- NLRP4
70. SUGT1 -- NLRP12
71. SUGT1 -- NLRP2
72. SUGT1 -- NLRP1
73. SUGT1 -- NLRP3
74. SUGT1 -- NLRC4
75. NLRP4 -- NLRC4
76. NLRP10 -- CASP1
77. NLRP10 -- IL1B
78. NLRP7 -- CASP1
79. RELA leads to CARD8
80. RELA -- NFKBIA
81. RELA -- MEFV
82. CASP5 -- PYCARD
83. CASP5 leads to IL18

Genes and proteins (41): CASP1, NLRP1, ACAP1, XIAP, ERBIN, NOD2, AAMP, CARD9, NLRP10, RELA, NLRP7, CARD6, CASP7, NLRP4, RIPK2, CASP8, IKBKG, NLRP12, IL1B, NLRP2, NLRP3, CASP9, SUGT1, IL18, CARD8, NDUFA13, AIM2, DUOX2, NAIP, PRDM1, IKBKB, NLRC4, NFKBIA, PYCARD, CASP5, COPS6, NOD1, HSP90AA1, RAC1, MEFV, CHUK

Pathway name: Nucleotide-binding oligomerization domain (NOD) pathway
Organism: Homo sapiens. WikiPathways WP1433.
Classified as: NOD-like receptor signaling pathway

The NOD (nucleotide-binding oligomerization domain) proteins NOD1 and NOD2 have important roles in innate immunity as sensors of microbial components derived from bacterial peptidoglycan. The importance of these molecules is underscored by the fact that mutations in the gene that encodes NOD2 occur in a subpopulation of patients with Crohn's disease, and NOD1 has also been shown to participate in host defence against infection with Helicobacter pylori.


Proteins on this pathway have targeted assays available via the CPTAC Assay Portal.

Linked pathways: Nf-kappa B signaling
Diagram labels: Muramyl Dipeptide e.g. Bacillus anthracis; Meso-DAP; downregulates; Muramyl Dipeptide & ATP induce Oligomerization; Nigericin, Maitotoxin, Aerolysin (pore forming toxins) Asbestos, Silica Gram +ve L. monocytogenes S. aureus, M. marinum, ATP; Activated by Flagellin from L. pneumophila, S. typhimurium, Shigella flexneri, or P. aeruginosa; Upregulates; Inflammasome; Stimulant; cleaves
References:
- Strober W et al. (2006) Signalling pathways and molecular interactions of NOD1 and NOD2. Nat Rev Immunol. PMID 16493424